L-serine biosynthesis in Burkholderia multivorans (strain ATCC 17616 / 249)

Class: Amino-acid biosynthesis

Sub-pathway: L-serine from 3-phospho-D-glycerate
Step 2 of 3: Phosphoserine aminotransferase, gene serC (Bmul_2262), UniProt A9ADV9, EC 2.6.1.52
  O-phospho-L-serine + 2-oxoglutarate = 3-phosphooxypyruvate + L-glutamate [RHEA:14329]
  4-(phosphooxy)-L-threonine + 2-oxoglutarate = (R)-3-hydroxy-2-oxo-4-phosphooxybutanoate + L-glutamate [RHEA:16573]
  Cofactors: pyridoxal 5'-phosphate
  Location: Cytoplasm
  Function: Catalyzes the reversible conversion of 3-phosphohydroxypyruvate to phosphoserine and of 3-hydroxy-2-oxo-4-phosphonooxybutanoate to phosphohydroxythreonine.
  Evidence for the pathway: by sequence model
